A KEGG ortholog group

## Diseases
  Recurrent hydatidiform moles (H00289)

## Functional classification
  KEGG Orthology (KO) > Brite Hierarchies > Protein families: signaling and cellular processes > Cytoskeleton proteins
  Cytoskeleton proteins > Eukaryotic cytoskeleton proteins > Actin filaments / Microfilaments > Actin-binding proteins > ADF / Cofilin > SCMC complex

This ortholog is KH domain-containing protein 3.
KEGG ortholog K25076
Symbol: KHDC3

## Genes in model organisms
  Homo sapiens (human): KHDC3L
  Mus musculus (house mouse): Khdc3
  Rattus norvegicus (rat): Khdc3

## References
  Ohsugi M et al. Maternally derived FILIA-MATER complex localizes asymmetrically in cleavage-stage mouse embryos. Development 135:259-69 (2008) doi:10.1242/dev.011445
